Left side:
- cholate: CHEBI:29747; formula C24H39O5, charge -1; SMILES C[C@H](CCC(=O)[O-])[C@H]1CC[C@H]2[C@@H]3[C@H](O)C[C@@H]4C[C@H](O)CC[C@]4(C)[C@H]3C[C@H](O)[C@]12C
- L-alanine [L-alanine zwitterion]: CHEBI:57972; formula C3H7NO2, charge 0; SMILES C[C@H]([NH3+])C(=O)[O-]
Right side:
- L-alanocholate: CHEBI:229710; formula C27H44NO6, charge -1; SMILES C[C@H](NC(=O)CC[C@@H](C)[C@H]1CC[C@H]2[C@@H]3[C@H](O)C[C@@H]4C[C@H](O)CC[C@]4(C)[C@H]3C[C@H](O)[C@]12C)C(=O)[O-]
- H2O [water]: CHEBI:15377; formula H2O, charge 0; SMILES O
Reaction SMILES (left to right): [H][C@@]12C[C@H](O)CC[C@]1(C)[C@@]1([H])C[C@H](O)[C@@]3(C)[C@@]([H])(CC[C@]3([H])[C@H](C)CCC(=O)[O-])[C@]1([H])[C@H](O)C2.C[C@H]([NH3+])C(=O)[O-]>>[H][C@@]12C[C@H](O)CC[C@]1(C)[C@@]1([H])C[C@H](O)[C@@]3(C)[C@@]([H])(CC[C@]3([H])[C@H](C)CCC(=O)N[C@@H](C)C(=O)[O-])[C@]1([H])[C@H](O)C2.[H]O[H]
Status: approved, chemically balanced.

Enzymes curated in Swiss-Prot (3 proteins, 3 organisms):
- Bifidobacterium longum subsp. longum (strain ATCC 15707 / DSM 20219 / JCM 1217 / NCTC 11818 / E194b): bsh, Bile salt hydrolase/transferase (P0DXD2; physiological direction left-to-right; experimental; PMID:38326609)
- Bifidobacterium animalis subsp. lactis (strain AD011): bsh, Bile salt hydrolase/transferase (B8DUI5; physiological direction left-to-right; by similarity)
- Bifidobacterium longum: bsh, Bile salt hydrolase/transferase (Q9KK62; physiological direction left-to-right; by similarity)

Literature: PMID:38326609

These participants make up RHEA:79131: cholate + L-alanine = L-alanocholate + H2O
Gene Ontology function: GO:7770005 L-alanine conjugated cholate hydrolase activity
Specific form of: an L-alpha-amino acid + cholate = an N-choloyl-L-alpha-amino acid + H2O (RHEA:79087)
